# Pdhb, pyruvate dehydrogenase (lipoamide) beta (Mus musculus)

Lipid-related gene in the LIPID MAPS Proteome Database (LMP005762). Gene ID 68263. UniProt Q9D051.

Synonyms: 2610103L06Rik; AL024199; C81408
Alternate names: pyruvate dehydrogenase E1 component subunit beta, mitochondrial; PDHE1-B
Map Location: 14 A1 14
EC Number: 1.2.4.1
Catalytic Activity: Pyruvate + [dihydrolipoyllysine-residue acetyltransferase] lipoyllysine = [dihydrolipoyllysine-residue acetyltransferase] S-acetyldihydrolipoyllysine + CO(2).
Cofactor: Name=thiamine diphosphate; Xref=ChEBI:CHEBI:58937; Evidence={ECO:0000250};
Function: The pyruvate dehydrogenase complex catalyzes the overall conversion of pyruvate to acetyl-CoA and CO(2), and thereby links the glycolytic pathway to the tricarboxylic cycle. {ECO:0000250}.
Subcellular Location: Mitochondrion matrix {ECO:0000250}.
Subunit: Heterotetramer of two PDHA1 and two PDHB subunits. The heterotetramer interacts with DLAT, and is part of the multimeric pyruvate dehydrogenase complex that contains multiple copies of pyruvate dehydrogenase (E1), dihydrolipoamide acetyltransferase (DLAT, E2) and lipoamide dehydrogenase (DLD, E3). These subunits are bound to an inner core composed of about 48 DLAT and 12 PDHX molecules (By similarity). {ECO:0000250}.
KEGG pathways: Carbon metabolism; Citrate cycle (TCA cycle); Glycolysis / Gluconeogenesis; HIF-1 signaling pathway
GO function: pyruvate dehydrogenase (acetyl-transferring) activity (IEA); pyruvate dehydrogenase activity (ISS)
GO process: acetyl-CoA biosynthetic process from pyruvate (ISS); glucose metabolic process (IEA); tricarboxylic acid cycle (ISS)
GO component: extracellular vesicular exosome (IEA); mitochondrion (IDA); nucleus (IEA); pyruvate dehydrogenase complex (ISS)
Domains: Pyruvate dehydrogenase E1 component subunit beta; Thiamin diphosphate-binding fold; Transketolase, C-terminal; Transketolase, C-terminal/Pyruvate-ferredoxin oxidoreductase, domain II; Transketolase-like, pyrimidine-binding domain